Disease: Salmonellosis
KEGG disease H00113
Category: Bacterial infectious disease

Salmonellosis (non-typhoid) is an infectious disease caused by any serotype of bacteria in the genus Salmonella, other than Salmonella that causes typhoid and paratyphoid fever. Salmonellosis is one of the most frequently occurring food-borne diseases worldwide. Foods prepared with contaminated raw eggs, egg products, and insufficiently heated meat have been identified as the primary sources of human Salmonella infections.

Pathogens:
- Salmonella enterica subsp. enterica serovar Typhimurium
- Salmonella enterica subsp. enterica serovar Choleraesuis
- Salmonella enterica subsp. enterica serovar Heidelberg
- Salmonella enterica subsp. enterica serovar Newport
- Salmonella enterica subsp. enterica serovar Schwarzengrund
- Salmonella enterica subsp. enterica serovar Agona
- Salmonella enterica subsp. enterica serovar Dublin
- Salmonella enterica subsp. enterica serovar Enteritidis
- Salmonella enterica subsp. enterica serovar Javiana
- Salmonella enterica subsp. enterica Serovar Cubana
- Salmonella enterica subsp. arizonae serovar 62:z4,z23:- RSK2980

Networks:
- WNT signaling (nt06505)
- TNF signaling (nt06516)
- NLR signaling (nt06521)

Classification:
- Human diseases in ICD-11 classification > 01 Certain infectious or parasitic diseases > Gastroenteritis or colitis of infectious origin > Bacterial intestinal infections > 1A09  Infections due to other Salmonella
- Pathway-based classification of diseases > Signal transduction > nt06505  WNT signaling
- Pathway-based classification of diseases > Signal transduction > nt06516  TNF signaling
- Pathway-based classification of diseases > Immune system > nt06521  NLR signaling
- Genome-based classification of infectious diseases > Bacterial infections > Infections caused by enterobacteria

Cross-references:
- ICD-11: 1A09
- MeSH: D012478

References:
- Alvarez-Ordonez A et al. Salmonella spp. survival strategies within the host gastrointestinal tract. Microbiology 157:3268-81 (2011) doi:10.1099/mic.0.050351-0
- Wattiau P et al. Methodologies for Salmonella enterica subsp. enterica subtyping: gold standards and alternatives. Appl Environ Microbiol 77:7877-85 (2011) doi:10.1128/AEM.05527-11
- Dunkley KD et al. Foodborne Salmonella ecology in the avian gastrointestinal tract. Anaerobe 15:26-35 (2009) doi:10.1016/j.anaerobe.2008.05.007
